Pathway figure: Power of heteronemin in cancers
Paper: The power of heteronemin in cancers. Kuan Wang, et al. J Biomed Sci. 2022;29:41. PMC9202199, F9
Automatic matches of the figure's words to Homo sapiens gene names (unchecked): PTEN, BAD, MTOR, STAT3, CCND1

Caption: Effect of growth factors on heteronemin-induced anti-proliferation in human cancer cells. Growth factors bind with particular receptors and stimulate signal transduction pathways, mainly PI3K and ERK1/2. In addition, STAT3 activation involves cancer cell proliferation. The signals of growth factors may engage in crosstalk with integrin αvβ3. The working model for heteronemin suppresses the tumorigenicity of cancer cells through the inactivation of PI3K, ERK1/2, and STAT3. Heteronemin perhaps not only inhibited downstream of integrin αvβ3, ERK/MAPK pathway, but also crosstalk with growth factor receptor to suppress the PI3K/AKT/mTOR pathway
